Curated chemical-gene interactions, Comparative Toxicogenomics Database
Organism: Oncorhynchus mykiss

Effects on cell and tissue processes:
- Benzo(a)pyrene promotes the reaction [[[lipopolysaccharide, Escherichia coli O111 B4 results in increased leukocyte activation] which results in increased reactive oxygen species metabolic process] which results in increased abundance of the compound], in Head Kidney, Leukocytes (PMID 33542403)
- bisphenol A promotes the reaction [[[lipopolysaccharide, Escherichia coli O111 B4 results in increased leukocyte activation] which results in increased reactive oxygen species metabolic process] which results in increased abundance of the compound], in Head Kidney, Leukocytes (PMID 33542403)
- Butanols inhibits the reaction [[[lipopolysaccharide, Escherichia coli O111 B4 results in increased leukocyte activation] which results in increased reactive oxygen species metabolic process] which results in increased abundance of the compound], in Head Kidney, Leukocytes (PMID 33542403)
- Dexamethasone inhibits the reaction [[[lipopolysaccharide, Escherichia coli O111 B4 results in increased leukocyte activation] which results in increased reactive oxygen species metabolic process] which results in increased abundance of the compound], in Head Kidney, Leukocytes (PMID 33542403)
- Ethinyl Estradiol inhibits the reaction [[[lipopolysaccharide, Escherichia coli O111 B4 results in increased leukocyte activation] which results in increased reactive oxygen species metabolic process] which results in increased abundance of the compound], in Head Kidney, Leukocytes (PMID 33542403)
- Ethylene Glycol inhibits the reaction [[[lipopolysaccharide, Escherichia coli O111 B4 results in increased leukocyte activation] which results in increased reactive oxygen species metabolic process] which results in increased abundance of the compound], in Head Kidney, Leukocytes (PMID 33542403)
- [[lipopolysaccharide, Escherichia coli O111 B4 results in increased leukocyte activation] which results in increased reactive oxygen species metabolic process] which results in increased abundance of the compound, in Head Kidney, Leukocytes (PMID 33542403)
- [Benzo(a)pyrene affects reactive oxygen species metabolic process] which results in increased abundance of the compound, in Head Kidney, Leukocytes (PMID 33542403)
- [bisphenol A affects reactive oxygen species metabolic process] which results in increased abundance of the compound, in Head Kidney, Leukocytes (PMID 33542403)
- [Butanols affects reactive oxygen species metabolic process] which results in decreased abundance of the compound, in Head Kidney, Leukocytes (PMID 33542403)
- [Dexamethasone affects reactive oxygen species metabolic process] which results in decreased abundance of the compound, in Head Kidney, Leukocytes (PMID 33542403)
- [Ethinyl Estradiol affects reactive oxygen species metabolic process] which results in decreased abundance of the compound, in Head Kidney, Leukocytes (PMID 33542403)
- [Ethylene Glycol affects reactive oxygen species metabolic process] which results in decreased abundance of the compound, in Head Kidney, Leukocytes (PMID 33542403)

Compound: Reactive Oxygen Species (MeSH D017382)
